Organism: Mus musculus
Source: PhosphoSitePlus regulatory sites

Modified sites with a known effect (6):
- K406 sumoylation: EKTLILVkLEPWVCK | domain IRF-3 | process: transcription, inhibited | PMID 18635538
- S429 phosphorylation: EGVSSLDsSSLGLCL | process: transcription, induced | other binding: DNA (induced) | PMID 15743772
- S431 phosphorylation: VSSLDSSsLGLCLSS | process: transcription, induced | other binding: DNA (induced) | PMID 15743772
- S437 phosphorylation: SSLGLCLsSTNSLYE | process: transcription, induced | other binding: DNA (induced) | PMID 15743772; 33976210
- S438 phosphorylation: SLGLCLSsTNSLYED | process: transcription, induced | other binding: DNA (induced) | PMID 15743772; 33976210
- S441 phosphorylation: LCLSSTNsLYEDIEH | process: transcription, induced | other binding: DNA (induced) | PMID 15743772

Protein: Irf7 (interferon regulatory factor 7)
Protein type: DNA-binding; Transcription factor
UniProt: P70434
